Relations of Homo sapiens MSANTD1 in Comparative Toxicogenomics Database, through Pathway Commons

MSANTD1 is affected by aristolochic acid A [PMID 33212167]; benzo[a]pyrene [PMID 27901495]; quercetin [PMID 21632981]; valproic acid [PMID 29154799].